Organism: Danio rerio
Source: miRTarBase
Content: experimentally tested microRNA to target interactions; genes are those of the organism named

Repressed targets with strong evidence (1):
- tp53 (tumor protein p53): Luciferase reporter assay, qRT-PCR, Western blot; PMID 27462426

microRNA: dre-miR-142a-3p
